AMP + H2O = adenosine + phosphate
Rhea reaction RHEA:29375

Left side:
- AMP [adenosine 5'-monophosphate(2−)]: CHEBI:456215; formula C10H12N5O7P, charge -2; SMILES Nc1ncnc2c1ncn2[C@@H]1O[C@H](COP(=O)([O-])[O-])[C@@H](O)[C@H]1O
- H2O [water]: CHEBI:15377; formula H2O, charge 0; SMILES O
Right side:
- adenosine: CHEBI:16335; formula C10H13N5O4, charge 0; SMILES Nc1ncnc2c1ncn2[C@@H]1O[C@H](CO)[C@@H](O)[C@H]1O
- phosphate [hydrogenphosphate]: CHEBI:43474; formula HO4P, charge -2; SMILES O=P([O-])([O-])O
Reaction SMILES (left to right): NC1=NC=NC2=C1N=CN2[C@@H]1O[C@H](COP(=O)([O-])[O-])[C@@H](O)[C@H]1O.[H]O[H]>>NC1=C2N=CN([C@@H]3O[C@H](CO)[C@@H](O)[C@H]3O)C2=NC=N1.O=P([O-])([O-])O
Status: approved, chemically balanced.
Gene Ontology function: GO:0008253 5'-nucleotidase activity
Cross-references: EcoCyc AMP-DEPHOSPHORYLATION-RXN; MetaCyc AMP-DEPHOSPHORYLATION-RXN; Reactome R-HSA-109387.7; Reactome R-HSA-109415.5; KEGG R00183
Specific form of: a ribonucleoside 5'-phosphate + H2O = a ribonucleoside + phosphate (RHEA:12484)

Enzymes curated in Swiss-Prot (24 proteins, 12 organisms):
- Bos taurus (Bovine): ALPL, Alkaline phosphatase, tissue-nonspecific isozyme (P09487; physiological direction left-to-right; by similarity); ENPP3, Ectonucleotide pyrophosphatase/phosphodiesterase family member 3 (P15396; physiological direction left-to-right; by similarity); NT5E, 5'-nucleotidase (Q05927; experimental; PMID:10825541, PMID:8340354)
- Escherichia coli (strain K12): surE, 5'/3'-nucleotidase SurE (P0A840; experimental; PMID:15489502)
- Homo sapiens (Human): ENPP3, Ectonucleotide pyrophosphatase/phosphodiesterase family member 3 (O14638; physiological direction left-to-right; experimental; PMID:38749434); ALPL, Alkaline phosphatase, tissue-nonspecific isozyme (P05186; physiological direction left-to-right; by similarity); NT5E, 5'-nucleotidase (P21589; experimental; PMID:21933152, PMID:22997138, PMID:23142347, PMID:24887587, PMID:34403084); NT5C1B, Cytosolic 5'-nucleotidase 1B (Q96P26; by similarity); NT5C1A, Cytosolic 5'-nucleotidase 1A (Q9BXI3; experimental; PMID:11133996, PMID:34814800, PMID:7599155, PMID:8967393)
- Macrovipera lebetinus (Levantine viper) (Vipera lebetina): Snake venom 5'-nucleotidase (W8EFS0; experimental; PMID:25434533)
- Mus musculus (Mouse): Nt5c1a, Cytosolic 5'-nucleotidase 1A (A3KFX0; by similarity); Alpl, Alkaline phosphatase, tissue-nonspecific isozyme (P09242; physiological direction left-to-right; experimental; PMID:23825434, PMID:23942722); Nt5e, 5'-nucleotidase (Q61503; by similarity); Enpp3, Ectonucleotide pyrophosphatase/phosphodiesterase family member 3 (Q6DYE8; physiological direction left-to-right; experimental; PMID:38749434); Nt5c1b, Cytosolic 5'-nucleotidase 1B (Q91YE9; experimental; PMID:11690631)
- Pyrobaculum aerophilum (strain ATCC 51768 / DSM 7523 / JCM 9630 / CIP 104966 / NBRC 100827 / IM2): surE1, 5'-nucleotidase SurE 1 (Q8ZU79; experimental; PMID:12595266)
- Rattus norvegicus (Rat): Alpl, Alkaline phosphatase, tissue-nonspecific isozyme (P08289; physiological direction left-to-right; by similarity); Nt5e, 5'-nucleotidase (P21588; experimental; PMID:1770988); Enpp3, Ectonucleotide pyrophosphatase/phosphodiesterase family member 3 (P97675; physiological direction left-to-right; by similarity)
- Felis catus (Cat) (Felis silvestris catus): ALPL, Alkaline phosphatase, tissue-nonspecific isozyme (Q29486; physiological direction left-to-right; by similarity)
- Gallus gallus (Chicken): ALPL, Alkaline phosphatase, tissue-nonspecific isozyme (Q92058; physiological direction left-to-right; by similarity)
- Pongo abelii (Sumatran orangutan) (Pongo pygmaeus abelii): ENPP3, Ectonucleotide pyrophosphatase/phosphodiesterase family member 3 (Q5R5M5; physiological direction left-to-right; by similarity)
- Saccharomyces cerevisiae (strain ATCC 204508 / S288c) (Baker's yeast): SMN1, 5'-nucleotidase SMN1 (P38887; curator inference; PMID:35123996)
- Schizosaccharomyces pombe (strain 972 / ATCC 24843) (Fission yeast): efn1, 5'-nucleotidase efn1 (Q9HDU9; curator inference; PMID:39660919)

Literature: PMID:15489502
